Pathway figure: Proposed model of ChemoRx-induced effects on PAF-R-dependent gemcitabine-induced MVP release
Paper: Gemcitabine Induces Microvesicle Particle Release in a Platelet-Activating Factor-Receptor-Dependent Manner via Modulation of the MAPK Pathway in Pancreatic Cancer Cells. Anita Thyagarajan, et al. Int J Mol Sci. 2019 Jan;20(1):32. PMC6337552, F7
Candidate Homo sapiens genes, from OCR of the figure and alias matching: MAPK12, MAPK10, MAPK13, MAPK11, MAPK8, MAPK3, MAPK14, MVP, MAPK1, MAPK9, GPR135

Caption: Proposed model of ChemoRx-induced effects on PAF-R-dependent gemcitabine-induced MVP release. The sign denotes inhibition.
